Curated chemical-gene interactions, Comparative Toxicogenomics Database
Organism: Chlorocebus aethiops

Effects on cell and tissue processes:
- butein inhibits the reaction [the compound results in decreased cellular metabolic process], in Vero Cells (PMID 36535555)
- epigallocatechin gallate inhibits the reaction [the compound results in decreased cellular metabolic process], in Vero Cells (PMID 36535555)
- hesperetin inhibits the reaction [the compound results in decreased cellular metabolic process], in Vero Cells (PMID 36535555)
- isorhapontigenin inhibits the reaction [the compound results in decreased cellular metabolic process], in Vero Cells (PMID 36535555)
- Luteolin inhibits the reaction [the compound results in decreased cellular metabolic process], in Vero Cells (PMID 36535555)
- morin inhibits the reaction [the compound results in decreased cellular metabolic process], in Vero Cells (PMID 36535555)
- Resveratrol inhibits the reaction [the compound results in decreased cellular metabolic process], in Vero Cells (PMID 36535555)
- rhapontigenin inhibits the reaction [the compound results in decreased cellular metabolic process], in Vero Cells (PMID 36535555)
- the compound results in decreased cellular metabolic process, in Vero Cells (PMID 36535555)
- Cyclosporine inhibits the reaction [the compound results in increased positive regulation of cell death], in Vero Cells (PMID 14662772)
- Ketoconazole inhibits the reaction [the compound results in increased positive regulation of cell death], in Vero Cells (PMID 14662772)
- the compound results in increased positive regulation of cell death, in Vero Cells (PMID 14662772)

Compound: Shiga Toxin 1 (MeSH D022622)
